MNXR171089: reaction in the MetaNetX namespace

Reaction: N-hexadecanoylsphing-4-enine (MNXM1371309) + cholesteryl 3-beta-D-glucoside (MNXM735338) = beta-D-glucosyl-(1<->1')-N-hexadecanoylsphing-4-enine (MNXM55041) + cholesterol (MNXM726122)
Mass and charge balanced.
Compounds:
- N-hexadecanoylsphing-4-enine (MNXM1371309; chebi:72959), C34H67NO3, charge 0, SMILES CCCCCCCCCCCCC/C=C/[C@@H](O)[C@H](CO)NC(=O)CCCCCCCCCCCCCCC
- cholesteryl 3-beta-D-glucoside (MNXM735338; chebi:17495), C33H56O6, charge 0, SMILES CC(C)CCC[C@@H](C)[C@H]1CC[C@H]2[C@@H]3CC=C4C[C@@H](O[C@@H]5O[C@H](CO)[C@@H](O)[C@H](O)[C@H]5O)CC[C@]4(C)[C@H]3CC[C@]12C
- beta-D-glucosyl-(1<->1')-N-hexadecanoylsphing-4-enine (MNXM55041; chebi:84716), C40H77NO8, charge 0, SMILES CCCCCCCCCCCCC/C=C/[C@@H](O)[C@H](CO[C@@H]1O[C@H](CO)[C@@H](O)[C@H](O)[C@H]1O)NC(=O)CCCCCCCCCCCCCCC
- cholesterol (MNXM726122; chebi:16113), C27H46O, charge 0, SMILES CC(C)CCC[C@@H](C)[C@H]1CC[C@H]2[C@@H]3CC=C4C[C@@H](O)CC[C@]4(C)[C@H]3CC[C@]12C

The same reaction in each source database:
- Rhea 58316: beta-D-glucosyl-(1<->1')-N-hexadecanoylsphing-4-enine + cholesterol = cholesteryl 3-beta-D-glucoside + N-hexadecanoylsphing-4-enine
